C1c-C1c:*-*:C1a+C5a+O1a-C1a+C5a+O1a
KEGG reaction class RC00813 (atom-type changes at the reaction centre, the different atoms and the matched atoms)

## Substrate-product pairs
- (R)-Acetoin / (S)-Acetoin

## Reactions
- (R)-Acetoin <=> (S)-Acetoin (R02949)

## Pathways
- Butanoate metabolism (rn00650)
- Biosynthesis of secondary metabolites (rn01110)
